Polyketide sugar unit biosynthesis in Lactiplantibacillus plantarum JDM1
Subsystem of Koduru2022 - Lactobacillus plantarum JDM1 (BioModels MODEL2210190007), a genome-scale metabolic model of Lactiplantibacillus plantarum JDM1. It holds 7 reactions and 7 genes.

1. glucose 1 phosphate thymidylyltransferase, EC 2.7.7.24
   dTTP + D-Glucose 1-phosphate + H+ -> dTDPglucose + Diphosphate  (cytosol)
   Genes: COBRAProtein282

2. dTDPglucose 4,6-dehydratase, EC 4.2.1.46
   dTDPglucose -> dTDP-4-dehydro-6-deoxy-D-glucose + H2O  (cytosol)
   Genes: COBRAProtein702

3. dTDP-4-dehydrorhamnose 3,5-epimerase, EC 5.1.3.13
   dTDP-4-dehydro-6-deoxy-D-glucose <-> dTDP-4-dehydro-6-deoxy-L-mannose  (cytosol)
   Genes: COBRAProtein700

4. dTDP-4-dehydrorhamnose reductase, EC 1.1.1.133
   dTDP-6-deoxy-L-mannose + NADP+ <-> dTDP-4-dehydro-6-deoxy-L-mannose + H+ + NADPH  (cytosol)
   Genes: COBRAProtein701

5. L-rhamnose isomerase, EC 5.3.1.14
   L-Rhamnose <-> L-Rhamnulose  (cytosol)
   Genes: COBRAProtein656

6. rhamnulokinase, EC 2.7.1.5
   ATP + L-Rhamnulose -> ADP + H+ + L-Rhamnulose 1-phosphate  (cytosol)
   Genes: COBRAProtein657

7. Rhamnulose-1-phosphate aldolase, EC 4.1.2.19
   L-Rhamnulose 1-phosphate <-> Dihydroxyacetone phosphate + L-Lactaldehyde  (cytosol)
   Genes: COBRAProtein658

Genes: COBRAProtein282, COBRAProtein656, COBRAProtein657, COBRAProtein658, COBRAProtein700, COBRAProtein701, COBRAProtein702